# mocravimod-phosphate
Type: synthetic organic

Targets:
S1P1 receptor [S1pr1] (agonist, selective; pEC50 9.1; mouse; PMID 17898319)
S1P1 receptor [S1pr1] (agonist, full agonist; pEC50 8.8; rat; PMID 17006328)
S1P3 receptor [S1pr3] (agonist, partial agonist; pEC50 6.0; rat; PMID 17006328)
S1P4 receptor [S1pr4] (agonist; pEC50 8.0; mouse; PMID 17898319)